hmcn2 (ZFIN:ZDB-GENE-030131-9765)
GO-CAM causal activity model. Organism: Danio rerio.

Annotated activities:
- hmcn2 acts causally upstream of or within embryonic medial fin morphogenesis [genetic interaction: PMID 22771579]
- hmcn2 acts causally upstream of or within mesenchymal cell migration [genetic interaction: PMID 22771579]
- hmcn2 acts causally upstream of or within skin morphogenesis [genetic interaction: PMID 22771579]
- hmcn2 acts causally upstream of or within extracellular matrix organization [genetic interaction: PMID 22771579]